A compound

## Properties
  Formula: C31H43NO7
  Exact mass: 541.3040
  Mol weight: 541.67

## Classification
  Phytochemical compounds > Alkaloids > Alkaloids derived by amination reactions > Terpenoid alkaloids

Name of this compound: Anopterine
KEGG compound C08658

## Cross-references
  CAS: 38826-62-9
  PubChem: 10851
  ChEBI: 2746
  KNApSAcK: C00001614
  J-GLOBAL: J17.934E
